Phosphatidylethanolamine biosynthesis in Ehrlichia canis (strain Jake)

Class: Phospholipid metabolism

Sub-pathway: phosphatidylethanolamine from CDP-diacylglycerol
Step 2 of 2: Phosphatidylserine decarboxylase proenzyme, gene psd (Ecaj_0296), UniProt Q3YSG2, EC 4.1.1.65
  a 1,2-diacyl-sn-glycero-3-phospho-L-serine + H(+) = a 1,2-diacyl-sn-glycero-3-phosphoethanolamine + CO2 [RHEA:20828]
  Cofactors: pyruvate
  Location: Cell membrane; Peripheral membrane protein
  Function: Catalyzes the formation of phosphatidylethanolamine (PtdEtn) from phosphatidylserine (PtdSer).
  Evidence for the pathway: by sequence model
